MNXR164010: reaction in the MetaNetX namespace

Reaction: FADH2 + 2 H(+) + O2 + (1E,3S,4Z)-7-amino-1-{3-[(1E)-prop-1-en-1-yl]oxiran-2-yl}hepta-1,4-dien-3-ol = FAD + (1S,2Z)-5-amino-1-(3-{3-[(1E)-prop-1-en-1-yl]oxiran-2-yl}oxiran-2-yl)pent-2-en-1-ol + H2O
Mass and charge balanced.
Compounds:
- FADH2 (MNXM1105762; chebi:58307), C27H33N9O15P2, charge -2, SMILES CC1=CC2=C(C=C1C)N(C[C@H](O)[C@H](O)[C@H](O)COP(=O)([O-])OP(=O)([O-])OC[C@H]1O[C@@H](N3C=NC4=C3N=CN=C4N)[C@H](O)[C@@H]1O)C1=C(N2)C(=O)NC(=O)N1
- H(+) (MNXM1; mnx:PROTON), H, charge 1, SMILES [H+]
- O2 (MNXM735438; chebi:15379), O2, charge 0, SMILES O=O
- (1E,3S,4Z)-7-amino-1-{3-[(1E)-prop-1-en-1-yl]oxiran-2-yl}hepta-1,4-dien-3-ol (MNXM818440; metacycM:CPD-19930), C12H20NO2, charge 1, SMILES C/C=C/C1OC1/C=C/[C@@H](O)/C=C\CC[NH3+]
- FAD (MNXM1364149; chebi:57692), C27H33N9O15P2, charge 0, SMILES CC1=CC2=C(C=C1C)N(C[C@H](O)[C@H](O)[C@H](O)COP(=O)(O)OP(=O)(O)OC[C@H]1O[C@@H](N3C=NC4=C3N=CN=C4N)[C@H](O)[C@@H]1O)C1=NC(=O)NC(=O)C1=N2
- (1S,2Z)-5-amino-1-(3-{3-[(1E)-prop-1-en-1-yl]oxiran-2-yl}oxiran-2-yl)pent-2-en-1-ol (MNXM818439; metacycM:CPD-19929), C12H20NO3, charge 1, SMILES C/C=C/C1OC1C1OC1[C@@H](O)/C=C\CC[NH3+]
- H2O (WATER; mnx:WATER), H2O, charge 0, SMILES [H]O[H]

The same reaction in each source database:
- MetaCyc RXN-18635: (1E,3S,4Z)-7-amino-1-{3-[(1E)-prop-1-en-1-yl]oxiran-2-yl}hepta-1,4-dien-3-ol + dioxygen + FADH2 => (1S,2Z)-5-amino-1-(3-{3-[(1E)-prop-1-en-1-yl]oxiran-2-yl}oxiran-2-yl)pent-2-en-1-ol + H2O + FAD + H+
- ModelSEED rxn45591: O2 + FADH2 + (1E,3S,4Z)-7-amino-1-{3-[(1E)-prop-1-en-1-yl]oxiran-2-yl}hepta-1,4-dien-3-ol = H2O + FAD + (1S,2Z)-5-amino-1-(3-{3-[(1E)-prop-1-en-1-yl]oxiran-2-yl}oxiran-2-yl)pent-2-en-1-ol
